Organism: Pseudomonas aeruginosa PAO1
Source: PAMDB

Proteins:
NAD-dependent glutamate dehydrogenase (gdhB, PA3068)

Metabolites:
NAD+; H2O; L-glutamate; 2-oxoglutarate; ammonium; NADH; H+

Pathway: glutamate degradation I (GLUTAMATE-DEG1-PWY)